Type: protein
Organism: Homo sapiens

Targets:
- [this protein] up-regulates NfKb-p65/p50 (complex) by methylation. PMID 20080798
- [this protein] up-regulates RELA by methylation at Lys221, Lys218; target in NfKb-p65/p50. PMID 20080798
- [this protein] increases the expression of PRB4 by transcriptional regulation. PMID 29156722

Regulator: NSD1
Identifier: Q96L73
Protein name: Histone-lysine N-methyltransferase, H3 lysine-36 specific